Category: Mixed oligoastrocytoma
Organism: Homo sapiens
Source: DisGeNet, disease

Members (25):
1. ACVR1, AR, BRAF, DLL3, ESR1, ESR2, FGFR1, HEY1, HEY2, HGF, HIF1A, KIAA1549, KRAS, LATS1, LATS2, MET, MMP3, MMP9, NCOA3, NDRG1, NF1, NOTCH1, NOTCH2, NTRK2, PTPN11